L-lysine biosynthesis via DAP pathway in Campylobacter fetus subsp. fetus (strain 82-40)

Class: Amino-acid biosynthesis

Sub-pathway: (S)-tetrahydrodipicolinate from L-aspartate
Step 3 of 4: 4-hydroxy-tetrahydrodipicolinate synthase, gene dapA (CFF8240_0784), UniProt A0RP26, EC 4.3.3.7
  L-aspartate 4-semialdehyde + pyruvate = (2S,4S)-4-hydroxy-2,3,4,5-tetrahydrodipicolinate + H2O + H(+) [RHEA:34171]
  Location: Cytoplasm
  Evidence for the pathway: by sequence model
Step 4 of 4: 4-hydroxy-tetrahydrodipicolinate reductase, gene dapB (CFF8240_0298), UniProt A0RMR7, EC 1.17.1.8
  (S)-2,3,4,5-tetrahydrodipicolinate + NAD(+) + H2O = (2S,4S)-4-hydroxy-2,3,4,5-tetrahydrodipicolinate + NADH + H(+) [RHEA:35323]
  (S)-2,3,4,5-tetrahydrodipicolinate + NADP(+) + H2O = (2S,4S)-4-hydroxy-2,3,4,5-tetrahydrodipicolinate + NADPH + H(+) [RHEA:35331]
  Location: Cytoplasm
  Evidence for the pathway: by sequence model

Sub-pathway: LL-2,6-diaminopimelate from (S)-tetrahydrodipicolinate (succinylase route)
Step 3 of 3: Succinyl-diaminopimelate desuccinylase, gene dapE (CFF8240_0627), UniProt A0RNM0, EC 3.5.1.18
  N-succinyl-(2S,6S)-2,6-diaminopimelate + H2O = (2S,6S)-2,6-diaminopimelate + succinate [RHEA:22608]
  Cofactors: Zn(2+), Co(2+)
  Evidence for the pathway: by sequence model
